Dgkb (Diacylglycerol kinase beta, P49621), Rattus norvegicus

Lipid metabolism enzyme curated in SwissLipids (SLP:000000927). Curated reactions: 1.

- 1,2-di-(9Z-octadecenoyl)-sn-glycerol + ATP => 1,2-di-(9Z-octadecenoyl)-sn-glycero-3-phosphate + ADP + H+ [RHEA:40328]